Regulation of embryonic stem cell self-renewal and pluripotency by leukaemia inhibitory factor
Regulation of embryonic stem cell self-renewal and pluripotency by leukaemia inhibitory factor. Hiroyuki Hirai, et al. Biochem J. ;438(1):11-23. PMC3418323, F4

Ac, acetylation.

Text mining of the figure suggests these Homo sapiens genes: FGF4, LIF, GSK3B, STAT3, NANOG
